MNXR120311: reaction in the MetaNetX namespace

Reaction: L-glutamo group + a [protein]-L-lysine = N6-([prokaryotic ubiquitin-like protein]-gamma-L-glutamyl)-[protein]-L-lysine + H2O
Not balanced or not checked.
EC numbers: 3.4.99.M1

The same reaction in each source database:
- MetaCyc RXN-16708: N6-([prokaryotic ubiquitin-like protein]-gamma-L-glutamyl)-[protein]-L-lysine + H2O => a [prokaryotic ubiquitin-like protein] C-terminal L-glutamate + a [protein]-L-lysine
